Sycp2l (MGI:MGI:2685114)
Organism: Mus musculus
Type: Gene Ontology causal activity model

Annotated activities:
- Sycp2l has no recorded molecular function [GO_REF:0000015]
- Sycp2l acts causally upstream of or within menopause [PMID 26362258]
- Sycp2l acts causally upstream of or within negative regulation of programmed cell death [PMID 26362258]
Other statements:
- Sycp2l (located in condensed chromosome, centromeric region (part of oocyte; existence starts and ends during diplotene)) [PMID 26362258]
- Sycp2l (located in lateral element (part of oocyte; existence starts and ends during diplotene)) [PMID 26362258]
- Sycp2l (located in nucleus (part of oocyte)) [PMID 26362258]